Organism: Saccharomyces cerevisiae S288C
EC: 5.3.1.9
Copies in the complex: 2

## Reactions catalysed
Fructose 6-phosphate <=> Glucose 6-phosphate
β-D-Glucose 6-phosphate <=> Fructose 6-phosphate

Enzyme or complex: Glucose-6-phosphate isomerase (PGI1, UniProt P12709)